Reaction: formaldehyde (MNXM1364673) + CO2 (MNXM13) + succinate (MNXM25) + DNA adenine (MNXM726873) = 2-oxoglutarate (MNXM1368744) + DNA 6-methylaminopurine (MNXM731689) + O2 (MNXM735438)
Mass and charge balanced.
Compounds:
- formaldehyde (MNXM1364673; chebi:16842), CH2O, charge 0, SMILES [H]C([H])=O
- CO2 (MNXM13; chebi:16526), CO2, charge 0, SMILES O=C=O
- succinate (MNXM25; chebi:30031), C4H4O4, charge -2, SMILES O=C([O-])CCC(=O)[O-]
- DNA adenine (MNXM726873; keggC:C00821), C20H30N5O16P3*2, charge 0, SMILES [*][C@H]1C[C@H](OP(=O)(O)OC[C@H]2O[C@@H](N3C=NC4=C(N)N=CN=C43)C[C@@H]2OP(=O)(O)OC[C@H]2O[C@@H]([*])C[C@@H]2O)[C@@H](COP(=O)(O)O)O1
- 2-oxoglutarate (MNXM1368744; chebi:16810), C5H4O5, charge -2, SMILES O=C([O-])CCC(=O)C(=O)[O-]
- DNA 6-methylaminopurine (MNXM731689; keggC:C03391), C21H32N5O16P3*2, charge 0, SMILES [*][C@H]1C[C@H](OP(=O)(O)OC[C@H]2O[C@@H](N3C=NC4=C(NC)N=CN=C43)C[C@@H]2OP(=O)(O)OC[C@H]2O[C@@H]([*])C[C@@H]2O)[C@@H](COP(=O)(O)O)O1
- O2 (MNXM735438; chebi:15379), O2, charge 0, SMILES O=O

The same reaction in each source database:
- KEGG: DNA 6-methylaminopurine + 2-Oxoglutarate + Oxygen <=> DNA adenine + Formaldehyde + Succinate + CO2

Names: DNA-N6-methyladenosine,2-oxoglutarate:oxygen oxidoreductase (formaldehyde-forming); DNA N(6)-methyladenine demethylase
EC numbers: 1.14.11.51 (DNA N(6)-methyladenine demethylase)
Source identifiers: KEGG R11345
MetaNetX MNXR151039
